PAX8: pathway-derived functional interactions
Reactome functional interaction network. Organism: Homo sapiens.

- PAX8 acts on [expression control] NCAM1, NKX2-1, TG, THPO, TP53, TPO.
- PAX8 acts on and is inhibited (-) by [activation, inhibition] HOXA6.
- PAX8 is acted on by [expression control] NR3C1.
- PAX8 is functionally linked, without direction, to [same reaction] EMX2, GATA3, HOXB4, PAX2.